Category: cell surface
Organism: Homo sapiens
Source: connectomeDB2020, locational category of intercellular communication

Members (820):
ABCA1, ACE, ACKR1, ACKR2, ACKR3, ACKR4, ACVR1, ACVR1B, ACVR1C, ACVR2A, ACVR2B, ACVRL1, ADAM10, ADAM11, ADAM12, ADAM15, ADAM17, ADAM2, ADAM22, ADAM23, ADAM28, ADAM29, ADAM7, ADAM9, ADCY1, ADCYAP1R1, ADGRB1, ADGRE5, ADGRG1, ADGRL1, ADIPOR1, ADIPOR2, ADORA1, ADORA2B, ADRA2A, ADRA2B, ADRB2, AFDN, AGR2, AGTR1, AGTR2, ALCAM, ALK, AMFR, AMHR2, ANPEP, ANXA1, ANXA2, APCDD1, APLNR
APLP2, APP, AR, ARF1, ART1, ASGR1, ASGR2, ATP1A3, ATP5F1B, ATP6AP2, ATRN, AVPR1A, AVPR1B, AVPR2, AXL, BAMBI, BCAM, BDKRB1, BDKRB2, BEX3, BMPR1A, BMPR1B, BMPR2, BOC, BRS3, BSG, BST2, BTC, BTLA, C3AR1, C5AR1, C5AR2, CADM1, CADM3, CALCR, CALCRL, CANX, CAV1, CCKAR, CCKBR, CCR1, CCR10, CCR2, CCR3, CCR4, CCR5, CCR6, CCR7, CCR8, CCR9
CCRL2, CD14, CD151, CD160, CD163, CD177, CD180, CD19, CD1A, CD1B, CD1D, CD2, CD200, CD200R1, CD200R1L, CD209, CD22, CD226, CD24, CD244, CD248, CD27, CD274, CD28, CD300LB, CD320, CD33, CD34, CD36, CD38, CD4, CD40, CD40LG, CD44, CD46, CD47, CD48, CD5, CD52, CD53, CD55, CD58, CD6, CD63, CD69, CD7, CD70, CD72, CD74, CD79A
CD80, CD81, CD82, CD84, CD86, CD8A, CD9, CD93, CD96, CD99, CDH1, CDH7, CDON, CEACAM1, CEACAM5, CEACAM6, CEACAM8, CFC1, CFC1B, CFTR, CHL1, CHRM3, CHRNA7, CKAP4, CLEC14A, CLEC1B, CLEC2A, CLEC2B, CLEC2D, CLEC4G, CLEC4M, CMKLR1, CMKLR2, CNR1, CNTFR, CNTN1, CNTN4, CNTN6, CNTNAP1, CNTNAP2, COL13A1, CR1, CR2, CRHR1, CRHR2, CRIPTO, CRLF1, CRLF2, CRLF3, CRTAM
CSF1R, CSF2RA, CSF2RB, CSF3R, CSPG4, CTLA4, CX3CR1, CXADR, CXCR1, CXCR2, CXCR3, CXCR4, CXCR5, CXCR6, DAG1, DCBLD2, DCC, DCHS1, DDR1, DDR2, DIP2A, DLK1, DLK2, DLL1, DLL3, DLL4, DNAJB11, DPP4, DSC1, DSC2, DSC3, DSG1, DSG2, DSG3, DSG4, DYSF, EDA2R, EDAR, EDNRA, EDNRB, EFNA1, EFNA2, EFNA3, EFNA4, EFNA5, EFNB1, EFNB2, EFNB3, EGFR, ENG
ENO1, EPCAM, EPHA1, EPHA2, EPHA3, EPHA4, EPHA5, EPHA6, EPHA7, EPHA8, EPHB1, EPHB2, EPHB3, EPHB4, EPHB6, EPOR, ERBB2, ERBB3, ERBB4, F11R, F2R, F2RL1, F2RL2, F2RL3, F3, FAP, FAS, FASLG, FCER2, FCGR1A, FGFR1, FGFR2, FGFR3, FGFR4, FGFRL1, FLOT1, FLT1, FLT3, FLT4, FPR1, FPR2, FPR3, FSHR, FZD1, FZD10, FZD2, FZD3, FZD4, FZD5, FZD6
FZD7, FZD8, FZD9, GALR1, GALR2, GALR3, GAS1, GCGR, GFRA1, GFRA2, GFRA3, GFRA4, GFRAL, GHR, GHRHR, GHSR, GIPR, GLG1, GLP1R, GLP2R, GNAI2, GNRHR, GP1BA, GP6, GP9, GPC1, GPC3, GPC4, GPC5, GPIHBP1, GPR135, GPR151, GPR19, GPR35, GPR37, GPR37L1, GPR39, GPR75, GRIN2D, GRM1, GRM5, GRPR, GUCY2C, GUCY2D, HAS2, HAVCR1, HAVCR2, HCRTR1, HCRTR2, HHIP
HHLA2, HJV, HLA-A, HLA-B, HLA-C, HLA-E, HLA-F, HLA-G, HMMR, HRAS, HRH4, HTR2C, ICAM1, ICAM2, ICAM3, ICAM4, ICAM5, ICOS, ICOSLG, IFNAR1, IFNAR2, IFNGR1, IFNGR2, IFNLR1, IGF1R, IGF2R, IGFLR1, IGSF11, IL10RA, IL10RB, IL11RA, IL12RB1, IL12RB2, IL13RA1, IL13RA2, IL15RA, IL17RA, IL17RB, IL17RC, IL17RE, IL18R1, IL18RAP, IL1R1, IL1R2, IL1RAP, IL1RAPL1, IL1RL1, IL1RL2, IL20RA, IL20RB
IL21R, IL22RA1, IL22RA2, IL23R, IL27RA, IL2RA, IL2RB, IL2RG, IL31RA, IL3RA, IL4R, IL5RA, IL6R, IL6ST, IL7R, IL9R, INSR, ITGA1, ITGA10, ITGA11, ITGA2, ITGA2B, ITGA3, ITGA4, ITGA5, ITGA6, ITGA7, ITGA8, ITGA9, ITGAD, ITGAE, ITGAL, ITGAM, ITGAV, ITGAX, ITGB1, ITGB2, ITGB3, ITGB4, ITGB5, ITGB6, ITGB7, ITGB8, JAG1, JAG2, JAM2, JAM3, JAML, JMJD6, KCNJ10
KCNJ15, KDR, KEL, KIR2DL1, KIR2DL3, KIR2DL4, KIR2DS4, KIR3DL1, KIR3DL2, KIR3DS1, KISS1R, KIT, KL, KLB, KLRB1, KLRC1, KLRC2, KLRD1, KLRF1, KLRF2, KLRG1, KLRK1, KREMEN1, KREMEN2, L1CAM, LAG3, LAIR1, LAMA4, LAMP1, LAMP2, LDLR, LEPR, LGR4, LGR5, LGR6, LHCGR, LIFR, LILRA3, LILRA4, LILRB1, LILRB2, LILRB4, LINGO1, LMBR1L, LPAR1, LPAR2, LPAR3, LPAR4, LRFN3, LRFN5
LRP1, LRP11, LRP2, LRP4, LRP5, LRP6, LRP8, LRPAP1, LRRC4, LRRC4C, LSR, LTB, LTBR, LTK, LY9, MADCAM1, MAG, MARCO, MAS1, MC1R, MC2R, MC3R, MC4R, MC5R, MCAM, MCHR1, MCHR2, MELTF, MERTK, MET, MICA, MICB, MLNR, MMP24, MPL, MRC1, MRGPRX1, MRGPRX2, MST1R, MTNR1A, MTNR1B, MUSK, NCAM1, NCR1, NCR2, NCR3, NCR3LG1, NCSTN, NECTIN1, NECTIN2
NECTIN3, NECTIN4, NEO1, NGFR, NLGN1, NLGN2, NLGN3, NLGN4X, NMBR, NMUR1, NMUR2, NOTCH1, NOTCH2, NOTCH3, NOTCH4, NPBWR1, NPBWR2, NPFFR1, NPFFR2, NPR1, NPR2, NPR3, NPSR1, NPY1R, NPY2R, NPY4R, NPY5R, NRCAM, NRG1, NRG3, NRP1, NRP2, NRXN1, NRXN2, NRXN3, NT5E, NTRK1, NTRK2, NTRK3, NTSR1, NTSR2, OGFR, OLR1, OMG, OPRD1, OPRK1, OPRL1, OPRM1, OSMR, OXTR
P2RY12, P2RY14, PDCD1, PDCD1LG2, PDGFRA, PDGFRB, PDPN, PECAM1, PHEX, PILRA, PILRB, PITPNM3, PLA2R1, PLAUR, PLD2, PLG, PLGRKT, PLSCR1, PLSCR4, PLXDC1, PLXDC2, PLXNA1, PLXNA2, PLXNA3, PLXNA4, PLXNB1, PLXNB2, PLXNB3, PLXNC1, PLXND1, PODXL2, PRLHR, PRLR, PROCR, PROKR1, PROKR2, PRTG, PSEN1, PTCH1, PTCH2, PTDSS1, PTGDR, PTGDR2, PTGS2, PTH1R, PTH2R, PTK7, PTPRB, PTPRC, PTPRD
PTPRF, PTPRG, PTPRJ, PTPRK, PTPRM, PTPRS, PTPRZ1, PVR, PVRIG, QRFPR, RAET1G, RAET1L, RAMP1, RAMP2, RAMP3, RET, RGMB, RHBDL2, RNF43, ROBO1, ROBO2, ROBO3, ROBO4, ROR1, ROR2, RPSA, RTN4, RTN4R, RTN4RL1, RTN4RL2, RXFP1, RXFP2, RXFP3, RXFP4, RYK, S1PR2, SCARB1, SCARF1, SCN5A, SCN8A, SCTR, SDC1, SDC2, SDC3, SDC4, SECTM1, SELE, SELL, SELP, SELPLG
SEMA4A, SEMA4B, SEMA4C, SEMA4D, SEMA4G, SEMA5A, SEMA6A, SEMA6B, SEMA6D, SEMA7A, SERTAD1, SHANK1, SIGLEC1, SIGLEC10, SIGLEC5, SIGLEC9, SIRPA, SIRPG, SLAMF1, SLAMF6, SLAMF7, SLC16A1, SLC16A7, SLC40A1, SLITRK1, SLITRK2, SLITRK3, SLITRK5, SLITRK6, SMO, SORCS3, SORL1, SORT1, SPN, SSTR1, SSTR2, SSTR3, SSTR4, SSTR5, ST14, ST6GAL1, STRA6, STX1A, TACR1, TACR2, TACR3, TBXA2R, TEK, TFR2, TFRC
TGFBR1, TGFBR2, TGFBR3, THBD, THY1, TIE1, TIGIT, TIMD4, TLR2, TLR4, TLR5, TLR6, TMEM67, TMIGD2, TNF, TNFRSF10A, TNFRSF10B, TNFRSF10C, TNFRSF10D, TNFRSF11A, TNFRSF11B, TNFRSF12A, TNFRSF13B, TNFRSF13C, TNFRSF14, TNFRSF17, TNFRSF18, TNFRSF19, TNFRSF1A, TNFRSF1B, TNFRSF21, TNFRSF25, TNFRSF4, TNFRSF6B, TNFRSF8, TNFRSF9, TNFSF10, TNFSF11, TNFSF12, TNFSF13, TNFSF13B, TNFSF14, TNFSF15, TNFSF18, TNFSF4, TNFSF8, TNFSF9, TREM1, TREM2, TRHR
TSHR, TSPAN1, TYRO3, TYROBP, ULBP1, ULBP2, ULBP3, UNC5A, UNC5B, UNC5C, UNC5D, UTS2R, VASN, VIPR1, VIPR2, VLDLR, VSIR, VTCN1, XCR1, ZNRF3